Akr1c14, aldo-keto reductase family 1, member C14 (Rattus norvegicus)
============================================================

Lipid-related gene in the LIPID MAPS Proteome Database (LMP012952). Gene ID 191574. UniProt P23457.

Synonyms: Akr1c9;
Map Location: 17q12.3
EC Number: 1.1.1.50
Summary: catalyzes the conversion of 5 alpha-dihydrotestosterone to 3 alpha-androstanediol in steroid metabolism [RGD, Feb 2006]
Catalytic Activity: A 3-alpha-hydroxysteroid + NAD(P)(+) = a 3- oxosteroid + NAD(P)H.
Enzyme Regulation: Potently inhibited by the nonsteroidal anti- inflammatory drugs (NSAID).
Function: Besides being a 3-alpha-hydroxysteroid dehydrogenase, the enzyme can accomplish diverse functions: as quinone reductase, as an aromatic alcohol dehydrogenase, as dihydrodiol dehydrogenase, and as 9-, 11-, and 15-hydroxyprostaglandin dehydrogenase.
Similarity: Belongs to the aldo/keto reductase family
Subcellular Location: Cytoplasm.
Subunit: Monomer
Tissue Specificity: In brain, highest levels found in olfactory bulb. Moderate levels present in cerebellum, cerebral cortex, hypothalamus and pituitary. Low levels present in amygdala, brain stem, caudate putamen, cingulate cortex, hippocampus, midbrain, and thalamus
BioCyc pathways: ascorbate recycling (cytosolic); bile acid biosynthesis, neutral pathway
Reactome pathways: Arachidonic acid metabolism; Bile acid and bile salt metabolism; Disease; Diseases associated with visual transduction; Metabolism; Metabolism of lipids and lipoproteins; Retinoid metabolism and transport; Signal Transduction; Synthesis of bile acids and bile salts; Synthesis of bile acids and bile salts via 24-hydroxycholesterol; Synthesis of bile acids and bile salts via 27-hydroxycholesterol; Synthesis of bile acids and bile salts via 7alpha-hydroxycholesterol; Synthesis of Prostaglandins (PG) and Thromboxanes (TX); Visual phototransduction
GO function: androsterone dehydrogenase (B-specific) activity (IEA); steroid dehydrogenase activity (IMP)
GO process: hippocampus development (IEP); steroid metabolic process (TAS)
GO component: cytoplasm (IEA)
Domains: Aldo/keto reductase; Aldo/keto reductase subgroup; Aldo/keto reductase, conserved site; NADP-dependent oxidoreductase domain